Regulon: LexA regulon
Species: Pelobacter carbinolicus str. DSM 2380
Database: RegPrecise 3
Biological process: SOS response
Effector: DNA damage
Regulator family: LexA
Regulator locus tag: Pcar_1739
Regulog: LexA - Desulfuromonadales
Regulator type: Transcription factor
Regulation mode: repressor
Size: 2 genes in 2 operons
Method: comparative genomics reconstruction; positions are relative to the first gene's start codon

Regulated operons:
- lexA. Site: GGCAGGCATAAGATAACC at -32 (score 5). Genes: lexA (Pcar_1739): SOS-response repressor and protease LexA (EC 3.4.21.88).
- Gura_0162. Site: CGTTGTCACATGCTATCC at -115 (score 4.8). Genes: Gura_0162 (Pcar_0121): Predicted restriction-modification system.
